FXYD7 (FXYD domain containing ion transport regulator 7)
Signalling relations curated in SPIKE. Organism: Homo sapiens.

Interacts with: ATP1B1 (IP) [PMID 16189514]